# Methylmalonic Aciduria (SMP0000200, PW000069)

Organism: Homo sapiens
Category: Metabolite Pathway / Disease

## Description
Methylmalonic acidemia cause defects (Methylmalonaciduria due to methylmalonic CoA mutase; Acidemia, methylmalonic; MMA) in the metabolic pathway where methylmalonyl-coenzyme A (CoA) is converted into succinyl-CoA by the enzyme methylmalonyl-CoA mutase. Defects in the enzyme Methylmalonyl-CoA mutase causes accumulation of ammonia in blood; methylmalonic acid in plasma; creatinine and uric acid in serum; 3-Aminoisobutyric acid, 3-Hydroxypropionic acid, 3-Hydroxyvaleric acid, glycine, methylcitric acid and methylmalonic acid in urine; and methylmalonic acid in spinal fluid. Symptoms include anemia, dehydration, growth retardation, nephrosis, respiratory distress and metabolic acidosis.

## Reactions
1. Oxoglutaric acid + L-Leucine => Ketoleucine + L-Glutamic acid; catalysed by Branched-chain-amino-acid aminotransferase, cytosolic (BCAT1); EC 2.6.1.42; in Cytosol
2. 3-Hydroxyisovaleryl-CoA => Water + 3-Methylcrotonyl-CoA; catalysed by Enoyl-CoA hydratase, mitochondrial (ECHS1); EC 4.2.1.17; in Mitochondrion
3. Oxoglutaric acid + L-Valine => α-Ketoisovaleric acid + L-Glutamic acid; catalysed by Branched-chain-amino-acid aminotransferase, cytosolic (BCAT1); EC 2.6.1.42; in Cytosol
4. Oxoglutaric acid + L-Isoleucine => 3-Methyl-2-oxovaleric acid + L-Glutamic acid; catalysed by Branched-chain-amino-acid aminotransferase, cytosolic (BCAT1); EC 2.6.1.42; in Cytosol
5. Oxoglutaric acid + (S)-beta-Aminoisobutyric acid <=> L-Glutamic acid + (S)-Methylmalonic acid semialdehyde; catalysed by 4-aminobutyrate aminotransferase, mitochondrial (ABAT); in Mitochondrion
6. NAD + Water + (S)-Methylmalonic acid semialdehyde + Coenzyme A => Propionyl-CoA + Hydrogen carbonate + NADH; catalysed by Methylmalonate-semialdehyde dehydrogenase [acylating], mitochondrial (ALDH6A1); in Mitochondrion
7. Adenosine triphosphate + 3-Methylcrotonyl-CoA + Hydrogen carbonate => 3-Methylglutaconyl-CoA + Adenosine diphosphate; catalysed by Methylcrotonoyl-CoA carboxylase beta chain, mitochondrial (MCCC2), Methylcrotonoyl-CoA carboxylase subunit alpha, mitochondrial (MCCC1); EC 6.4.1.4; in Cytosol
8. Water + 3-Methylglutaconyl-CoA => 3-Hydroxy-3-methylglutaryl-CoA; catalysed by Methylglutaconyl-CoA hydratase, mitochondrial (AUH); EC 4.2.1.18; in Mitochondrion
9. 3-Hydroxy-3-methylglutaryl-CoA => Acetyl-CoA; catalysed by Hydroxymethylglutaryl-CoA lyase, mitochondrial (HMGCL); EC 4.1.3.4; in Mitochondrion
10. 2 Acetyl-CoA => Acetoacetyl-CoA + Coenzyme A; catalysed by Acetyl-CoA acetyltransferase, mitochondrial (ACAT1); EC 2.3.1.9; in Mitochondrion
11. Acetoacetyl-CoA + Water + Acetyl-CoA => Coenzyme A + 3-Hydroxy-3-methylglutaryl-CoA; catalysed by Hydroxymethylglutaryl-CoA synthase, mitochondrial (HMGCS2); EC 2.3.3.10; in Mitochondrion
12. 3-Hydroxy-3-methylglutaryl-CoA => Acetoacetic acid; catalysed by Hydroxymethylglutaryl-CoA lyase, mitochondrial (HMGCL); EC 4.1.3.4; in Mitochondrial Matrix
13. Adenosine triphosphate + Propionyl-CoA + Hydrogen carbonate => S-Methylmalonyl-CoA + Adenosine diphosphate + Phosphate; catalysed by Propionyl-CoA carboxylase beta chain, mitochondrial (PCCB), Propionyl-CoA carboxylase alpha chain, mitochondrial (PCCA); EC 6.4.1.3; in Mitochondrion
14. S-Methylmalonyl-CoA => R-Methylmalonyl-CoA; in Mitochondrion
15. R-Methylmalonyl-CoA => Succinyl-CoA; in Mitochondrion
16. Succinyl-CoA + Acetoacetic acid => Acetoacetyl-CoA + Succinic acid; catalysed by Succinyl-CoA:3-ketoacid coenzyme A transferase 1, mitochondrial (OXCT1); EC 2.8.3.5; in Mitochondrion
17. Water + (S)-Methylmalonic acid semialdehyde + Oxygen => Methylmalonic acid + Hydrogen peroxide; catalysed by Aldehyde oxidase (AOX1); in Mitochondrion
18. Methylmalonic acid => R-Methylmalonyl-CoA; in Mitochondrion
19. NAD + Water + (S)-Methylmalonic acid semialdehyde => Methylmalonic acid + NADH; catalysed by Aldehyde dehydrogenase, mitochondrial (ALDH2); EC 1.2.1.3; in Mitochondrion
20. 3-Methyl-2-oxovaleric acid + Thiamine pyrophosphate => Carbon dioxide + 2-Methyl-1-hydroxypropyl-ThPP; catalysed by 2-oxoisovalerate dehydrogenase (BCKDHB, BCKDHA); EC 1.2.4.4; in Mitochondrion
21. 2-Methyl-1-hydroxypropyl-ThPP => S-(2-Methylpropionyl)-dihydrolipoamide-E; in Mitochondrial Matrix
22. Coenzyme A + S-(2-Methylpropionyl)-dihydrolipoamide-E => Isobutyryl-CoA + Dihydrolipoamide; catalysed by Lipoamide acyltransferase component of branched-chain alpha-keto acid dehydrogenase complex, mitochondrial (DBT); EC 2.3.1.168; in Mitochondrion
23. Isobutyryl-CoA + electron-transfer flavoprotein => Reduced electron-transfer flavoprotein + Methacrylyl-CoA; catalysed by Short/branched chain specific acyl-CoA dehydrogenase, mitochondrial (ACADSB), Short-chain specific acyl-CoA dehydrogenase, mitochondrial (ACADS), Isobutyryl-CoA dehydrogenase, mitochondrial (ACAD8); EC 1.3.8.1; in Mitochondrion
24. Water + Methacrylyl-CoA => (S)-3-Hydroxyisobutyryl-CoA; catalysed by Enoyl-CoA hydratase, mitochondrial (ECHS1); EC 4.2.1.17; in Mitochondrion
25. Water + (S)-3-Hydroxyisobutyryl-CoA => Coenzyme A + (S)-3-Hydroxyisobutyric acid; catalysed by 3-hydroxyisobutyryl-CoA hydrolase, mitochondrial (HIBCH); EC 3.1.2.4; in Mitochondrion
26. NAD + (S)-3-Hydroxyisobutyric acid => (S)-Methylmalonic acid semialdehyde + Hydrogen Ion + NADH; catalysed by Enoyl-CoA hydratase, mitochondrial (ECHS1), 3-hydroxyisobutyrate dehydrogenase, mitochondrial (HIBADH); EC 1.1.1.31; in Mitochondrion
27. Isobutyryl-CoA + electron-transfer flavoprotein <=> Reduced electron-transfer flavoprotein + Methacrylyl-CoA; catalysed by Medium-chain specific acyl-CoA dehydrogenase, mitochondrial (ACADM); EC 1.3.8.7; in Mitochondrion
28. Dihydrolipoamide [Mitochondrion] + NAD [Mitochondrion] => Lipoamide [Mitochondrion] + NADH [Mitochondrial Matrix] + Hydrogen Ion [Mitochondrion]; catalysed by Dihydrolipoyl dehydrogenase E3 (DLD) in Mitochondrial Matrix; EC 1.8.1.4
29. Lipoamide => S-(2-Methylpropionyl)-dihydrolipoamide-E; catalysed by 2-oxoisovalerate dehydrogenase subunit beta, mitochondrial (BCKDHB), 2-oxoisovalerate dehydrogenase subunit alpha, mitochondrial (BCKDHA); EC 1.2.4.4; in Mitochondrial Matrix
30. Lipoamide + 2-Methyl-1-hydroxypropyl-ThPP => Thiamine pyrophosphate + S-(2-Methylbutanoyl)-dihydrolipoamide; catalysed by 2-oxoisovalerate dehydrogenase subunit beta, mitochondrial (BCKDHB), 2-oxoisovalerate dehydrogenase subunit alpha, mitochondrial (BCKDHA); EC 1.2.4.4; in Cytosol
31. Coenzyme A + S-(2-Methylbutanoyl)-dihydrolipoamide => 2-Methylbutyryl-CoA + Dihydrolipoamide; catalysed by Lipoamide acyltransferase component of branched-chain alpha-keto acid dehydrogenase complex, mitochondrial (DBT); EC 2.3.1.168; in Mitochondrion
32. 2-Methylbutyryl-CoA + electron-transfer flavoprotein => Tiglyl-CoA + Reduced electron-transfer flavoprotein; catalysed by Short/branched chain specific acyl-CoA dehydrogenase, mitochondrial (ACADSB), Short-chain specific acyl-CoA dehydrogenase, mitochondrial (ACADS); EC 1.3.8.1; in Mitochondrion
33. Water + Tiglyl-CoA => 2-Methyl-3-hydroxybutyryl-CoA; catalysed by Enoyl-CoA hydratase, mitochondrial (ECHS1); EC 4.2.1.17; in Mitochondrion
34. NAD + 2-Methyl-3-hydroxybutyryl-CoA <=> 2-Methylacetoacetyl-CoA + NADH; catalysed by 3-hydroxyacyl-CoA dehydrogenase type-2 (HSD17B10); in Mitochondrion
35. Coenzyme A + 2-Methylacetoacetyl-CoA => Propionyl-CoA + Acetyl-CoA; catalysed by 3-ketoacyl-CoA thiolase, mitochondrial (ACAA2); EC 2.3.1.16; in Mitochondrion
36. 2-Methylbutyryl-CoA + electron-transfer flavoprotein <=> Tiglyl-CoA + Reduced electron-transfer flavoprotein; catalysed by Medium-chain specific acyl-CoA dehydrogenase, mitochondrial (ACADM); EC 1.3.8.7; in Mitochondrion
37. α-Ketoisovaleric acid + Thiamine pyrophosphate => Carbon dioxide + 2-Methyl-1-hydroxypropyl-ThPP; catalysed by 2-oxoisovalerate dehydrogenase (BCKDHA, BCKDHB); EC 1.2.4.4; in Cytosol
38. Ketoleucine + Thiamine pyrophosphate => Carbon dioxide + 3-Methyl-1-hydroxybutyl-ThPP; catalysed by 2-oxoisovalerate dehydrogenase (BCKDHB, BCKDHA); EC 1.2.4.4; in Mitochondrion
39. 3-Methyl-1-hydroxybutyl-ThPP + 2-Methyl-1-hydroxypropyl-ThPP => Thiamine pyrophosphate; catalysed by 2-oxoisovalerate dehydrogenase subunit alpha, mitochondrial (BCKDHA), 2-oxoisovalerate dehydrogenase subunit beta, mitochondrial (BCKDHB); EC 1.2.4.4; in Mitochondrial Matrix
40. 3-Methyl-1-hydroxybutyl-ThPP + Lipoamide => S-(3-Methylbutanoyl)-dihydrolipoamide-E; catalysed by 2-oxoisovalerate dehydrogenase subunit alpha, mitochondrial (BCKDHA), 2-oxoisovalerate dehydrogenase subunit beta, mitochondrial (BCKDHB); EC 1.2.4.4; in Mitochondrial Matrix
41. S-(3-Methylbutanoyl)-dihydrolipoamide-E + Coenzyme A => Isovaleryl-CoA + Dihydrolipoamide; catalysed by Lipoamide acyltransferase component of branched-chain alpha-keto acid dehydrogenase complex, mitochondrial (DBT); EC 2.3.1.168; in Mitochondrion
42. electron-transfer flavoprotein + Isovaleryl-CoA => Reduced electron-transfer flavoprotein + 3-Methylcrotonyl-CoA; catalysed by Isovaleryl-CoA dehydrogenase, mitochondrial (IVD); EC 1.3.8.4; in Mitochondrion
43. electron-transfer flavoprotein + Isovaleryl-CoA <=> Reduced electron-transfer flavoprotein + 3-Methylcrotonyl-CoA; catalysed by Medium-chain specific acyl-CoA dehydrogenase, mitochondrial (ACADM); EC 1.3.8.7; in Mitochondrion

## Linked pathways
Pyrimidine Metabolism (SMP0000046) via (S)-beta-Aminoisobutyric acid; Citric Acid Cycle (SMP0000057) via Acetyl-CoA, Succinyl-CoA; Propanoate Metabolism (SMP0000016) via Propionyl-CoA

## Proteins
3-hydroxyisobutyrate dehydrogenase, mitochondrial (HIBADH, P31937); Enoyl-CoA hydratase, mitochondrial (ECHS1, P30084); Isovaleryl-CoA dehydrogenase, mitochondrial (IVD, P26440); Medium-chain specific acyl-CoA dehydrogenase, mitochondrial (ACADM, P11310); Short-chain specific acyl-CoA dehydrogenase, mitochondrial (ACADS, P16219); Aldehyde oxidase (AOX1, Q06278); 3-hydroxyacyl-CoA dehydrogenase type-2 (HSD17B10, Q99714); Short/branched chain specific acyl-CoA dehydrogenase, mitochondrial (ACADSB, P45954); Methylmalonate-semialdehyde dehydrogenase [acylating], mitochondrial (ALDH6A1, Q02252); Dihydrolipoyl dehydrogenase, mitochondrial (DLD, P09622); Aldehyde dehydrogenase, mitochondrial (ALDH2, P05091); Hydroxymethylglutaryl-CoA lyase, mitochondrial (HMGCL, P35914); Branched-chain-amino-acid aminotransferase, cytosolic (BCAT1, P54687); 2-oxoisovalerate dehydrogenase subunit alpha, mitochondrial (BCKDHA, P12694); 2-oxoisovalerate dehydrogenase subunit beta, mitochondrial (BCKDHB, P21953); 3-ketoacyl-CoA thiolase, mitochondrial (ACAA2, P42765); Hydroxymethylglutaryl-CoA synthase, mitochondrial (HMGCS2, P54868); Acetyl-CoA acetyltransferase, mitochondrial (ACAT1, P24752); Methylcrotonoyl-CoA carboxylase subunit alpha, mitochondrial (MCCC1, Q96RQ3); Methylcrotonoyl-CoA carboxylase beta chain, mitochondrial (MCCC2, Q9HCC0); 4-aminobutyrate aminotransferase, mitochondrial (ABAT, P80404); Propionyl-CoA carboxylase alpha chain, mitochondrial (PCCA, P05165); Propionyl-CoA carboxylase beta chain, mitochondrial (PCCB, P05166); Succinyl-CoA:3-ketoacid coenzyme A transferase 1, mitochondrial (OXCT1, P55809); 3-hydroxyisobutyryl-CoA hydrolase, mitochondrial (HIBCH, Q6NVY1); Isobutyryl-CoA dehydrogenase, mitochondrial (ACAD8, Q9UKU7); Methylglutaconyl-CoA hydratase, mitochondrial (AUH, Q13825); Lipoamide acyltransferase component of branched-chain alpha-keto acid dehydrogenase complex, mitochondrial (DBT, P11182)

## Metabolites
(S)-3-Hydroxyisobutyric acid; (S)-3-Hydroxyisobutyryl-CoA; (S)-Methylmalonic acid semialdehyde; (S)-beta-Aminoisobutyric acid; 2-Methyl-1-hydroxypropyl-ThPP; 2-Methyl-3-hydroxybutyryl-CoA; 2-Methylacetoacetyl-CoA; 2-Methylbutyryl-CoA; 3-Hydroxy-3-methylglutaryl-CoA; 3-Hydroxyisovaleryl-CoA; 3-Methyl-1-hydroxybutyl-ThPP; 3-Methyl-2-oxovaleric acid; 3-Methylcrotonyl-CoA; 3-Methylglutaconyl-CoA; Acetoacetic acid; Acetoacetyl-CoA; Acetyl-CoA; Adenosine diphosphate; Adenosine triphosphate; Carbon dioxide; Coenzyme A; Dihydrolipoamide; Hydrogen Ion; Hydrogen carbonate; Hydrogen peroxide; Isobutyryl-CoA; Isovaleryl-CoA; Ketoleucine; L-Glutamic acid; L-Isoleucine; L-Leucine; L-Valine; Lipoamide; Methacrylyl-CoA; Methylmalonic acid; NAD; NADH; Oxoglutaric acid; Oxygen; Phosphate; Propionyl-CoA; R-Methylmalonyl-CoA; Reduced electron-transfer flavoprotein; S-(2-Methylbutanoyl)-dihydrolipoamide; S-(2-Methylpropionyl)-dihydrolipoamide-E; S-(3-Methylbutanoyl)-dihydrolipoamide-E; S-Methylmalonyl-CoA; Succinic acid; Succinyl-CoA; Thiamine pyrophosphate; Tiglyl-CoA; Water; electron-transfer flavoprotein; α-Ketoisovaleric acid

## References
PMID 5673182, PMID 1970180, PMID 6148691, PMID 20301409, PMID 21104317, PMID 22326532, PMID 2365818, PMID 8651316, PMID 21844576, PMID 1420356, PMID 14702039, PMID 8406489, PMID 3693355, PMID 3278312, PMID 8617516